A biochemical reaction

Equation
S-Adenosyl-L-methionine + 4-Methylamino-4-de(dimethylamino)anhydrotetracycline <=> S-Adenosyl-L-homocysteine + Anhydrotetracycline

Compounds
* S-Adenosyl-L-methionine (C00019, C15H22N6O5S)
* S-Adenosyl-L-homocysteine (C00021, C14H20N6O5S)
* Anhydrotetracycline (C02811, C22H22N2O7)
* 4-Methylamino-4-de(dimethylamino)anhydrotetracycline (C21436, C21H20N2O7)

Substrate-product pairs
* S-Adenosyl-L-methionine / S-Adenosyl-L-homocysteine (RC00003)
* Anhydrotetracycline / 4-Methylamino-4-de(dimethylamino)anhydrotetracycline (RC03440)

This reaction is S-adenosyl-L-methionine:4-methylamino-4-de(dimethylamino)anhydrotetracycline N-methyltransferase.
KEGG reaction R11521

Enzymes
* 4-amino-anhydrotetracycline N4-methyltransferase (EC 2.1.1.335)

Orthologs
* 4-amino-anhydrotetracycline N4-methyltransferase (oxyT, ctcO, K14255)

Cross-references
* RHEA: 50771
